Pathway figure: Diagram of the signal transduction pathway regulating stomatal development.Stages of stomatal development are given at the bottom of the figure
Paper: Stomatal Development in Arabidopsis. Lynn Jo Pillitteri, et al. Arabidopsis Book. 2013;11:e0162. PMC3711358, F9
Text mining of the figure suggests these Homo sapiens genes: GC, PDC, ERF, MAP2K4, MAP2K7

Caption: Diagram of the signal transduction pathway regulating stomatal development.Stages of stomatal development are given at the bottom of the figure. Cell color and cell-type abbreviations are as described in . EPF1, EPF2 and STOMAGEN activate or inhibit signaling via TMM and the ERf, which transduce the signal to the YDA MAPK cascade. MPK3/6 inactivates SPCH through phosphorylation, reducing the number of entry divisions. Experimental evidence supporting inhibition or activation are shown with solid lines. Dashed lines indicate predicted interactions.
